Automatic matches of the figure's words to Homo sapiens gene names (unchecked): MTOR, ATG13, BECN1, BCL2, ATG5, ATG7, LAMP2, ATG16L1, ATG12, LAMP1, STX17, ATG3, SQSTM1, NBR1, WDFY3
Automatic matches of the figure's words to Mus musculus gene names (unchecked): Mtor, Atg13, Becn1, Bcl2, Atg5, Atg7, Lamp2, Atg16l1, Atg12, Lamp1, Stx17, Atg3, Sqstm1, Nbr1, Wdfy3

Caption: The normalized counts for each gene were correlated with the increase in calorie restriction (CR) level by Pearson correlation method. The pathway is colored based on a cut-off of an absolute correlation coefficient higher than 0.3. Red indicates a positive correlation with increasing CR level while green indicates a negative correlation.
Paper: The effects of graded levels of calorie restriction: XI. Evaluation of the main hypotheses underpinning the life extension effects of CR using the hepatic transcriptome. Davina Derous, et al. Aging (Albany NY). 2017 Jul;9(7):1770-1804. PMC5559174, F8
Pathway figure: Effects of graded levels of calorie restriction: XI. Evaluation of the main hypotheses underpinning the life extension effects of CR using the hepatic transcriptome
